Type: chemical
Organism: Homo sapiens

Targets:
1. [this chemical] down-regulates the activity of NR3C2 by chemical inhibition. PMID 18250364

Regulator: felodipine
Identifier: CHEBI:585948